# EREG
Type: protein
Organism: Homo sapiens
Identifier: O14944
Protein name: Proepiregulin

Targets:
- EREG up-regulates EGFR by binding. PMID 9419975, PMID 20513444
- EREG up-regulates ERBB3 by binding. PMID 16829981, PMID 22891299
- EREG up-regulates ERBB4 by binding. PMID 16829981, PMID 22891299
- EREG up-regulates ErbB receptor family (protein family) by binding. PMID 16829981